Organism: Mycobacterium tuberculosis (strain CDC 1551 / Oshkosh)

Sub-pathway: CO(2) and NH(3) from urea (urease route)
Step 1 of 1: Urease subunit gamma, gene ureA (MT1896), UniProt P9WFE6, EC 3.5.1.5
  urea + 2 H2O + H(+) = hydrogencarbonate + 2 NH4(+) [RHEA:20557]
  Location: Cytoplasm
  Evidence for the pathway: by sequence model
Step 1 of 1: Urease subunit beta, gene ureB (MT1897), UniProt P9WFE8, EC 3.5.1.5
  urea + 2 H2O + H(+) = hydrogencarbonate + 2 NH4(+) [RHEA:20557]
  Location: Cytoplasm
  Evidence for the pathway: by sequence model
Step 1 of 1: Urease subunit alpha, gene ureC (MT1898), UniProt P9WFF0, EC 3.5.1.5
  urea + 2 H2O + H(+) = hydrogencarbonate + 2 NH4(+) [RHEA:20557]
  Cofactors: Ni cation
  Location: Cytoplasm
  Evidence for the pathway: by sequence model

Pathway: urea degradation (nitrogen metabolism) in Mycobacterium tuberculosis (strain CDC 1551 / Oshkosh).
